3,4-dihydroxyphenylglycol
organism not stated, Comparative Toxicogenomics Database, MeSH C010117

Interactions in context:
- 3,4-dihydroxyphenylglycol binds to and results in increased activity of GRM1 protein (PMID 21911610)
